Relations between molecules in a Homo sapiens pathway from PathBank.
Pathway Commons derived these pairs by rule from the database's reactions. Any PMIDs belong to those reactions, and may not test the pair.

ALOX15 catalyses a step that precedes the step catalysed by GPX1 [PMID 1662607, 2217179, 2318885, 2377602, 2501828, 6816802 and 6 more].
ALOX5 catalyses a step that precedes the step catalysed by GPX1 [PMID 3006030, 3118366, 3164719, 6816802, 8428933, 10549853 and 3 more]; LTA4H [PMID 1897988, 2995393, 3006030, 3118366, 3164719, 6322165 and 13 more].
PLA2G4B catalyses a step that precedes the step catalysed by ALOX12, ALOX15, ALOX15B, ALOX5.
PTGDS catalyses a step that precedes the step catalysed by AKR1C3 [PMID 8093029].
PTGS1 catalyses a step that precedes the step catalysed by PTGES [PMID 1907252, 10922363, 11847219, 14511332]; PTGIS [PMID 1380156, 1907252, 2120373, 2491846, 4514999, 7947975 and 4 more]; PTGS2 [PMID 1380156, 4514999, 4521806, 4776443, 7947975, 9139685 and 9 more]; TBXAS1 [PMID 945611, 1380156, 1907252, 4514999, 7925341, 7947975 and 4 more].
PTGS2 catalyses a step that precedes the step catalysed by PTGES [PMID 1907252, 10922363, 11847219, 14511332, 16373578]; PTGIS [PMID 1380156, 1907252, 2120373, 2491846, 4514999, 7947975 and 5 more]; PTGS1 [PMID 1380156, 4514999, 4521806, 4776443, 7947975, 9139685]; TBXAS1 [PMID 945611, 1380156, 4514999, 7925341, 7947975, 9139685 and 4 more].
5-HPETE is consumed under control of ALOX5, GPX1.
Each of Lecithin, PC(14:0/20:4(5Z,8Z,11Z,14Z)), 1-myristoyl-sn-glycero-3-phosphocholine is consumed under control of PLA2G4B.
11,12-EET is consumed under control of EPHX2.
dioxygen is consumed under control of CYP2U1, CYP4A11, CYP4F8.
prostaglandin E2 is consumed under control of CBR1 [PMID 7005231, 18493841].
prostaglandin H2 is consumed under control of PRXL2B [PMID 18006499, 20950588]; PTGDS [PMID 20667974]; PTGES [PMID 10922363, 12835322, 18682561]; PTGIS [PMID 15115769, 17641676]; TBXAS1 [PMID 7925341, 11297515, 11465543, 18264100].
prostaglandin D2 is consumed under control of AKR1C3 [PMID 3862115, 15047184, 19010312, 19997560, 20036328].
15(S)-HPETE is consumed under control of CYP2C8; GPX1 [PMID 2501828].
leukotriene B4 is consumed under control of CYP4F2 [PMID 9539102, 9799565].
leukotriene A4 is consumed under control of LTA4H [PMID 2995393, 6490615]; LTC4S [PMID 7937884, 8052639].
arachidonic acid is consumed under control of ALOX12B [PMID 30258081]; ALOX12 [PMID 17027136]; ALOX15B, CYP2E1, CYP2J2, CYP2U1, CYP4F8, PLA2G4B; ALOX15 [PMID 8305483, 23872364]; ALOX5 [PMID 18295198, 18951527, 30258081]; CYP2B6, CYP2C8 [PMID 12675279]; CYP4A11, CYP4F3 [PMID 30259074]; PTGS1 [PMID 9266823, 10718109, 12538810, 12545150, 16141368, 20933508]; PTGS2 [PMID 8621535, 9266823, 10718109, 12538810, 18297109, 21857970 and 1 more].
glutathione is consumed under control of GPX1 [PMID 10833429, 10919671, 12398934, 12829378, 23152058, 25047527]; LTC4S.
leukotriene C4 is consumed under control of GGT1 [PMID 6122208, 21447318].
prostaglandin G2 is consumed under control of PTGS1, PTGS2 [PMID 1380156, 4514999, 7947975, 9139685].
Each of 11H-14,15-EETA, 15H-11,12-EETA is consumed under control of CYP2C8.
Each of 14,15-EET, 5,6-EET, 8,9-EET is consumed under control of EPHX2 [PMID 12468260, 15096040].
5-HPETE is used to produce 5(S)-HETE, glutathione disulfide, leukotriene A4.
Each of Lecithin, PC(14:0/20:4(5Z,8Z,11Z,14Z)) is used to produce 1-myristoyl-sn-glycero-3-phosphocholine, arachidonic acid.
11,12-EET is used to produce (5Z,8Z,14Z)-11,12-dihydroxyicosatrienoic acid.
dioxygen is used to produce 20-HETE, water.
prostaglandin E2 is used to produce prostaglandin F2alpha [PMID 7005231, 18493841]; prostaglandin A2 [PMID 2717650, 5903721].
prostaglandin I2 is used to produce 6-oxoprostaglandin F1alpha [PMID 15115769].
prostaglandin H2 is used to produce prostaglandin E2 [PMID 10922363, 12835322, 18682561]; prostaglandin I2 [PMID 15115769, 17641676]; prostaglandin F2alpha [PMID 10622721, 14979715, 16475787, 18006499, 20950588]; prostaglandin D2 [PMID 11672424, 12627223, 20667974]; thromboxane A2 [PMID 7925341, 11465543].
prostaglandin D2 is used to produce prostaglandin J2 [PMID 11907120]; 11-epi-prostaglandin F2alpha [PMID 3862115, 15047184].
12(S)-HPETE is used to produce 12(S)-HETE [PMID 6816802, 8428933, 11115402]; 12-oxo-ETE.
thromboxane A2 is used to produce thromboxane B2 [PMID 1059088, 11297515].
15(S)-HPETE is used to produce 15(S)-HETE [PMID 2501828]; 11H-14,15-EETA, 15H-11,12-EETA, 5,6-Ep-15S-HETE, glutathione disulfide.
20-hydroxy-leukotriene B4 is used to produce 20-hydroxy-20-oxoleukotriene B4.
leukotriene B4 is used to produce 20-hydroxy-leukotriene B4 [PMID 9539102, 9799565]; 12-dehydro-leukotriene B4 [PMID 8394361, 8576264, 9461497].
leukotriene A4 is used to produce leukotriene B4 [PMID 2995393, 6490615]; leukotriene C4 [PMID 7937884, 8052639].
arachidonic acid is used to produce 11,12-EET, 12(R)-HPETE, 12(S)-HPETE, 14,15-EET, 15(S)-HPETE, 16(R)-HETE, 19(S)-HETE, 20-HETE, 5,6-EET, 5-HPETE, 8(S)-HPETE, 8,9-EET, 8beta-prostane, Lecithin, PC(14:0/20:4(5Z,8Z,11Z,14Z)), prostaglandin G2, water.
glutathione is used to produce 15(S)-HETE, 5(S)-HETE, glutathione disulfide, leukotriene C4.
leukotriene C4 is used to produce L-glutamic acid; leukotriene D4 [PMID 6122208, 21447318].
prostaglandin J2 is used to produce 13,14-dihydro-Delta(12)-prostaglandin J2 [PMID 11907120].
prostaglandin C2 is used to produce prostaglandin B2 [PMID 234423, 11301410].
prostaglandin G2 is used to produce prostaglandin H2 [PMID 1380156, 4514999, 7947975, 9139685].
prostaglandin A2 is used to produce prostaglandin C2 [PMID 234423, 11301410].
13,14-dihydro-Delta(12)-prostaglandin J2 is used to produce 15-deoxy-Delta(12,14)-prostaglandin J2 [PMID 11907120].
6-oxoprostaglandin F1alpha is used to produce 6-oxoprostaglandin E1.
5(S)-HETE is used to produce 5-oxo-ETE [PMID 1326548].
thromboxane B2 is used to produce 11-dehydro-thromboxane B2 [PMID 3461463, 3823488, 8200461].
8beta-prostane is used to produce 2,3-dinor-8-epi-prostaglandin F1alpha, 2,3-dinor-8-epi-prostaglandin F2alpha.
11H-14,15-EETA is used to produce 11,14,15-trihydroxy-(5Z,8Z,12E)-icosatrienoic acid.
12(R)-HPETE is used to produce 12(R)-HETE [PMID 6816802, 8428933, 11115402].
14,15-EET is used to produce (5Z,8Z,11Z)-14,15-dihydroxyicosatrienoic acid [PMID 12468260, 15096040].
15H-11,12-EETA is used to produce 11,12,15-THETA.
5,6-EET is used to produce 5,6-DHET [PMID 12468260, 15096040].
8(S)-HPETE is used to produce 8(S)-HETE.
8,9-EET is used to produce (5Z,11Z,14Z)-8,9-dihydroxyicosatrienoic acid [PMID 12468260, 15096040].
5,6-Ep-15S-HETE is used to produce leukotriene A4.
1-myristoyl-sn-glycero-3-phosphocholine is used to produce Lecithin, PC(14:0/20:4(5Z,8Z,11Z,14Z)).
AKR1C3 controls production of 11-epi-prostaglandin F2alpha [PMID 3862115, 15047184].
ALOX12 controls production of 12(S)-HPETE [PMID 2217179, 2318885, 2377602, 8334154].
ALOX12B controls production of 12(R)-HPETE [PMID 9618483].
ALOX15 controls production of 15(S)-HPETE [PMID 1662607, 8334154, 11839751, 17662651, 18570379].
ALOX15B controls production of 8(S)-HPETE.
ALOX5 controls production of 5-HPETE; leukotriene A4 [PMID 3006030, 3118366, 3164719].
CBR1 controls production of prostaglandin F2alpha [PMID 7005231, 18493841].
CYP2B6 controls production of 11,12-EET [PMID 8651708]; 14,15-EET, 5,6-EET, 8,9-EET [PMID 8631948, 8651708, 8913342, 11451964].
CYP2C8 controls production of 11,12,15-THETA, 11,14,15-trihydroxy-(5Z,8Z,12E)-icosatrienoic acid, 11H-14,15-EETA, 15H-11,12-EETA, 16(R)-HETE.
Each of CYP2E1, CYP2J2 controls production of 19(S)-HETE.
CYP2U1 controls production of 19(S)-HETE, water; 20-HETE [PMID 9618440, 12432928, 14660610, 15258110, 15611369].
CYP4A11 controls production of water; 20-HETE [PMID 9618440, 12432928, 14660610, 15258110, 15611369, 30259074].
CYP4F2 controls production of 20-hydroxy-leukotriene B4 [PMID 9539102, 9799565].
CYP4F3 controls production of 20-HETE [PMID 30259074].
CYP4F8 controls production of 20-HETE, water.
EPHX2 controls production of (5Z,11Z,14Z)-8,9-dihydroxyicosatrienoic acid, (5Z,8Z,11Z)-14,15-dihydroxyicosatrienoic acid, (5Z,8Z,14Z)-11,12-dihydroxyicosatrienoic acid, 5,6-DHET [PMID 12468260, 15096040].
GGT1 controls production of L-glutamic acid; leukotriene D4 [PMID 6122208, 21447318].
GPX1 controls production of 15(S)-HETE [PMID 2501828]; glutathione disulfide; 5(S)-HETE [PMID 6816802, 8428933, 10549853, 11115402].
LTA4H controls production of leukotriene B4 [PMID 2827578, 2995393, 6490615, 17371808, 20840853].
LTC4S controls production of leukotriene C4 [PMID 7937884, 8052639, 10666225].
PLA2G4B controls production of 1-myristoyl-sn-glycero-3-phosphocholine, Lecithin, PC(14:0/20:4(5Z,8Z,11Z,14Z)), arachidonic acid.
PRXL2B controls production of prostaglandin F2alpha [PMID 18006499, 20950588].
PTGDS controls production of prostaglandin D2 [PMID 20667974].
PTGES controls production of prostaglandin E2 [PMID 10922363, 12835322, 17369862, 18682561, 19428335, 20042640].
PTGIS controls production of prostaglandin I2 [PMID 15115769, 17641676].
Each of PTGS1, PTGS2 controls production of prostaglandin H2 [PMID 1380156, 4514999, 7947975, 9139685]; prostaglandin G2 [PMID 4521806, 4776443].
TBXAS1 controls production of thromboxane A2 [PMID 7925341, 11465543].
Each of 5-HPETE, 15(S)-HPETE, leukotriene A4 reacts with glutathione.
dioxygen reacts with arachidonic acid.
arachidonic acid reacts with 1-myristoyl-sn-glycero-3-phosphocholine.

Genes (29): AKR1C3, ALOX12, ALOX12B, ALOX15, ALOX15B, ALOX5, CBR1, CYP2B6, CYP2C8, CYP2E1, CYP2J2, CYP2U1, CYP4A11, CYP4F2, CYP4F3, CYP4F8, EPHX2, GGT1, GPX1, LTA4H, LTC4S, PLA2G4B, PRXL2B, PTGDS, PTGES, PTGIS, PTGS1, PTGS2, TBXAS1
Small molecules (65): (5Z,11Z,14Z)-8,9-dihydroxyicosatrienoic acid; (5Z,8Z,11Z)-14,15-dihydroxyicosatrienoic acid; (5Z,8Z,14Z)-11,12-dihydroxyicosatrienoic acid; 1-myristoyl-sn-glycero-3-phosphocholine; 11,12,15-THETA; 11,12-EET; 11,14,15-trihydroxy-(5Z,8Z,12E)-icosatrienoic acid; 11-dehydro-thromboxane B2; 11-epi-prostaglandin F2alpha; 11H-14,15-EETA; 12(R)-HETE; 12(R)-HPETE; 12(S)-HETE; 12(S)-HPETE; 12-dehydro-leukotriene B4; 12-oxo-ETE; 13,14-dihydro-Delta(12)-prostaglandin J2; 14,15-EET; 15(S)-HETE; 15(S)-HPETE; 15-deoxy-Delta(12,14)-prostaglandin J2; 15H-11,12-EETA; 16(R)-HETE; 19(S)-HETE; 2,3-dinor-8-epi-prostaglandin F1alpha; 2,3-dinor-8-epi-prostaglandin F2alpha; 20-HETE; 20-hydroxy-20-oxoleukotriene B4; 20-hydroxy-leukotriene B4; 5(S)-HETE; 5,6-DHET; 5,6-EET; 5,6-Ep-15S-HETE; 5-HPETE; 5-oxo-ETE; 6-oxoprostaglandin E1; 6-oxoprostaglandin F1alpha; 8(S)-HETE; 8(S)-HPETE; 8,9-EET; 8beta-prostane; L-glutamic acid; Lecithin; PC(14:0/20:4(5Z,8Z,11Z,14Z)); arachidonic acid; dioxygen; glutathione; glutathione disulfide; leukotriene A4; leukotriene B4; leukotriene C4; leukotriene D4; prostaglandin A2; prostaglandin B2; prostaglandin C2; prostaglandin D2; prostaglandin E2; prostaglandin F2alpha; prostaglandin G2; prostaglandin H2; prostaglandin I2; prostaglandin J2; thromboxane A2; thromboxane B2; water

Pathway: Meloxicam Action Pathway